MNXR121983: reaction in the MetaNetX namespace

Reaction: 4-coumaroyl-3',4'-dihydroxyphenyllactate (MNXM10183) + an oxidized flavin (MNXM729100) + H2O (WATER) = a reduced flavin (MNXM728238) + O2 (MNXM735438) + 4-coumaroyl-4'-hydroxyphenyllactate (MNXM8142)
Not balanced or not checked.
Compounds:
- 4-coumaroyl-3',4'-dihydroxyphenyllactate (MNXM10183; metacycM:CPD-6978), C18H15O7, charge -1, SMILES O=C(/C=C/C1=CC=C(O)C=C1)O[C@H](CC1=CC(O)=C(O)C=C1)C(=O)[O-]
- an oxidized flavin (MNXM729100; chebi:60531), C12H8N4O2*, charge -1, SMILES [*]N1C2=CC(C)=C(C)C=C2N=C2C(=O)[N-]C(=O)N=C21
- H2O (WATER; mnx:WATER), H2O, charge 0, SMILES [H]O[H]
- a reduced flavin (MNXM728238; chebi:62787), C12H11N4O2*, charge 0, SMILES [*]N1C2=CC(C)=C(C)C=C2NC2=C1NC(=O)NC2=O
- O2 (MNXM735438; chebi:15379), O2, charge 0, SMILES O=O
- 4-coumaroyl-4'-hydroxyphenyllactate (MNXM8142; metacycM:CPD-6976), C18H15O6, charge -1, SMILES O=C(/C=C/C1=CC=C(O)C=C1)O[C@H](CC1=CC=C(O)C=C1)C(=O)[O-]
EC numbers: 1.14.14

The same reaction in each source database:
- MetaCyc RXN-7630: 4-coumaroyl-4'-hydroxyphenyllactate + a reduced [NADPH-hemoprotein reductase] + dioxygen => 4-coumaroyl-3',4'-dihydroxyphenyllactate + an oxidized [NADPH-hemoprotein reductase] + H2O
